Curated chemical-gene interactions, Comparative Toxicogenomics Database
Organism: Homo sapiens

The compound results in increased expression of protein:
- MME (PMID 9160837)

Compound: Anti-Asthmatic Agents (MeSH D018927)
